Ortholog: beta-glucosidase
KEGG ortholog K05349
Symbol: bglX
EC: 3.2.1.21

## Reactions catalysed
* Cellobiose + H2O <=> 2 beta-D-Glucose (R00026)
* Cellobiose + H2O <=> 2 D-Glucose (R00306)
* Prunasin + H2O <=> Mandelonitrile + D-Glucose (R02558)
* Cellodextrin + (n-2) H2O <=> (n-2) D-Glucose + Cellobiose (R02887)
* Prunasin + D-Glucose <=> Amygdalin + H2O (R02985)
* beta-D-Glucoside + H2O <=> D-Glucose + ROH (R03527)
* Cyanoglycoside + H2O <=> Cyanohydrin + D-Glucose (R04949)
* cis-beta-D-Glucosyl-2-hydroxycinnamate + H2O <=> cis-2-Hydroxycinnamate + D-Glucose (R04998)
* Dhurrin + H2O <=> (S)-4-Hydroxymandelonitrile + beta-D-Glucose (R10035)
* Lotaustralin + H2O <=> (2R)-2-Hydroxy-2-methylbutanenitrile + beta-D-Glucose (R10039)
* Linamarin + H2O <=> Acetone cyanohydrin + beta-D-Glucose (R10040)
* Daidzin + H2O <=> Daidzein + beta-D-Glucose (R13051)
* Genistin + H2O <=> Genistein + beta-D-Glucose (R13052)
* Isoquercitrin + H2O <=> Quercetin + beta-D-Glucose (R13065)
* Naringenin 7-O-beta-D-glucoside + H2O <=> Naringenin + beta-D-Glucose (R13081)

## Pathways
* Cyanoamino acid metabolism (map00460)
* Starch and sucrose metabolism (map00500)
* Degradation of flavonoids (map00946)
* Biosynthesis of various plant secondary metabolites (map00999)
* Metabolic pathways (map01100)
* Biosynthesis of secondary metabolites (map01110)

## Functional classification
* Enzymes > 3. Hydrolases > 3.2  Glycosylases > 3.2.1  Glycosidases, i.e. enzymes that hydrolyse O- and S-glycosyl compounds > 3.2.1.21  beta-glucosidase

## Genes in model organisms
* Arabidopsis thaliana (thale cress): AT3G47000, AT3G47010, AT3G47040, AT5G04885, AT5G20940, AT5G20950
* Escherichia coli K-12 MG1655: bglX
* Schizosaccharomyces pombe (fission yeast): SPOM_SPBC1683.04
* Oryza sativa japonica (Japanese rice): 4324619, 4328197, 4334113, 4334114, 4334116, 4338956
* Mycobacterium tuberculosis H37Rv: bglS
* Pseudomonas aeruginosa PAO1: bglX
* Synechocystis sp. PCC 6803: bgl

## Cross-references
* COG: COG1472
* GO: 0008422
* CAZy: GH3

## References
* Bauer S et al. Development and application of a suite of polysaccharide-degrading enzymes for analyzing plant cell walls. Proc Natl Acad Sci U S A 103:11417-22 (2006) doi:10.1073/pnas.0604632103
* Yang M et al. The bglX gene located at 47.8 min on the Escherichia coli chromosome encodes a periplasmic beta-glucosidase. Microbiology (Reading) 142 ( Pt 7):1659-65 (1996) PMID:8757730
